MNXR166341: reaction in the MetaNetX namespace

Reaction: an L-polyhomomethionine + reduced [NADPH--hemoprotein reductase] + O2 = an L-N-hydroxypolyhomomethionine + oxidized [NADPH--hemoprotein reductase] + H2O
Not balanced or not checked.
Compounds:
- an L-polyhomomethionine (MNXM1088846; rheaP:13111)
- reduced [NADPH--hemoprotein reductase] (MNXM1090405; rheaG:11964)
- O2 (MNXM735438; chebi:15379), O2, charge 0, SMILES O=O
- an L-N-hydroxypolyhomomethionine (MNXM1088847; rheaP:13112)
- oxidized [NADPH--hemoprotein reductase] (MNXM1090406; rheaG:11965)
- H2O (WATER; mnx:WATER), H2O, charge 0, SMILES [H]O[H]

The same reaction in each source database:
- Rhea 24320: an L-polyhomomethionine + reduced [NADPH--hemoprotein reductase] + O2 = an L-N-hydroxypolyhomomethionine + oxidized [NADPH--hemoprotein reductase] + H2O + 2 H(+)
